citreoviridin
Rattus norvegicus, Comparative Toxicogenomics Database, MeSH C014416

Citreoviridin results in decreased expression of mRNA:
- Aqp7, Fabp4 (PMID 31419397)

Citreoviridin results in decreased expression of protein:
- Bcl2, Sqstm1 (PMID 31419397)

Citreoviridin results in decreased phosphorylation of protein:
- Akt1 (PMID 31419397)

Citreoviridin results in increased expression of protein:
- Bax (PMID 31419397)

Citreoviridin results in increased expression of protein modified form:
- Map1lc3b (PMID 31419397)

Citreoviridin results in decreased activity of protein:
- Pparg (PMID 31419397)

Citreoviridin results in increased secretion of protein:
- Tnnt2 (PMID 31419397)

Interactions in context:
- Rosiglitazone inhibits the reaction [citreoviridin results in decreased phosphorylation of AKT1 protein] (PMID 31419397)
- Sodium Selenite inhibits the reaction [citreoviridin results in decreased phosphorylation of AKT1 protein] (PMID 31419397)
- Thiamine inhibits the reaction [citreoviridin results in decreased phosphorylation of AKT1 protein] (PMID 31419397)
- Sodium Selenite inhibits the reaction [citreoviridin results in decreased expression of AQP7 mRNA] (PMID 31419397)
- Thiamine inhibits the reaction [citreoviridin results in decreased expression of AQP7 mRNA] (PMID 31419397)
- 3-methyladenine inhibits the reaction [citreoviridin results in increased expression of BAX protein] (PMID 31419397)
- Rosiglitazone inhibits the reaction [citreoviridin results in increased expression of BAX protein] (PMID 31419397)
- Sodium Selenite inhibits the reaction [citreoviridin results in increased expression of BAX protein] (PMID 31419397)
- Thiamine inhibits the reaction [citreoviridin results in increased expression of BAX protein] (PMID 31419397)
- 3-methyladenine inhibits the reaction [citreoviridin results in decreased expression of BCL2 protein] (PMID 31419397)
- Rosiglitazone inhibits the reaction [citreoviridin results in decreased expression of BCL2 protein] (PMID 31419397)
- Sodium Selenite inhibits the reaction [citreoviridin results in decreased expression of BCL2 protein] (PMID 31419397)
- Thiamine inhibits the reaction [citreoviridin results in decreased expression of BCL2 protein] (PMID 31419397)
- 3-methyladenine inhibits the reaction [citreoviridin results in increased secretion of [CKM protein binds to CKB protein]] (PMID 31419397)
- citreoviridin results in increased secretion of [CKM protein binds to CKB protein] (PMID 31419397)
- Rosiglitazone inhibits the reaction [citreoviridin results in increased secretion of [CKM protein binds to CKB protein]] (PMID 31419397)
- Sodium Selenite inhibits the reaction [citreoviridin results in increased secretion of [CKM protein binds to CKB protein]] (PMID 31419397)
- Thiamine inhibits the reaction [citreoviridin results in increased secretion of [CKM protein binds to CKB protein]] (PMID 31419397)
- Sodium Selenite inhibits the reaction [citreoviridin results in decreased expression of FABP4 mRNA] (PMID 31419397)
- Thiamine inhibits the reaction [citreoviridin results in decreased expression of FABP4 mRNA] (PMID 31419397)
- Rosiglitazone inhibits the reaction [citreoviridin results in increased expression of MAP1LC3B protein modified form] (PMID 31419397)
- Sodium Selenite inhibits the reaction [citreoviridin results in increased expression of MAP1LC3B protein modified form] (PMID 31419397)
- Thiamine inhibits the reaction [citreoviridin results in increased expression of MAP1LC3B protein modified form] (PMID 31419397)
- Sodium Selenite inhibits the reaction [citreoviridin results in decreased activity of PPARG protein] (PMID 31419397)
- Thiamine inhibits the reaction [citreoviridin results in decreased activity of PPARG protein] (PMID 31419397)
- Rosiglitazone inhibits the reaction [citreoviridin results in decreased expression of SQSTM1 protein] (PMID 31419397)
- Sodium Selenite inhibits the reaction [citreoviridin results in decreased expression of SQSTM1 protein] (PMID 31419397)
- Thiamine inhibits the reaction [citreoviridin results in decreased expression of SQSTM1 protein] (PMID 31419397)
- 3-methyladenine inhibits the reaction [citreoviridin results in increased secretion of TNNT2 protein] (PMID 31419397)
- Rosiglitazone inhibits the reaction [citreoviridin results in increased secretion of TNNT2 protein] (PMID 31419397)
- Sodium Selenite inhibits the reaction [citreoviridin results in increased secretion of TNNT2 protein] (PMID 31419397)
- Thiamine inhibits the reaction [citreoviridin results in increased secretion of TNNT2 protein] (PMID 31419397)

Effects on cell and tissue processes:
- citreoviridin results in decreased ATP generation from ADP, in Myocytes, Cardiac, Cell Line, Cell Membrane (PMID 31419397)
- 3-methyladenine inhibits the reaction [citreoviridin results in increased positive regulation of apoptotic DNA fragmentation], in Myocytes, Cardiac, Cell Line (PMID 31419397)
- citreoviridin results in increased positive regulation of apoptotic DNA fragmentation, in Myocytes, Cardiac, Cell Line (PMID 31419397)
- Rosiglitazone inhibits the reaction [citreoviridin results in increased positive regulation of apoptotic DNA fragmentation], in Myocytes, Cardiac, Cell Line (PMID 31419397)
- Sodium Selenite inhibits the reaction [citreoviridin results in increased positive regulation of apoptotic DNA fragmentation], in Myocytes, Cardiac, Cell Line (PMID 31419397)
- Thiamine inhibits the reaction [citreoviridin results in increased positive regulation of apoptotic DNA fragmentation], in Myocytes, Cardiac, Cell Line (PMID 31419397)
- citreoviridin results in increased positive regulation of autophagosome assembly, in Myocytes, Cardiac, Cell Line (PMID 31419397)
- Rosiglitazone inhibits the reaction [citreoviridin results in increased positive regulation of autophagosome assembly], in Myocytes, Cardiac, Cell Line (PMID 31419397)
- Sodium Selenite inhibits the reaction [citreoviridin results in increased positive regulation of autophagosome assembly], in Myocytes, Cardiac, Cell Line (PMID 31419397)
- Thiamine inhibits the reaction [citreoviridin results in increased positive regulation of autophagosome assembly], in Myocytes, Cardiac, Cell Line (PMID 31419397)
